Pathway figure: A Role for Gene Duplication and Natural Variation of Gene Expression in the Evolution of Metabolism
Paper: A Role for Gene Duplication and Natural Variation of Gene Expression in the Evolution of Metabolism. Daniel J. Kliebenstein. PLoS One. 2008;3(3):e1838. PMC2263126, F4

Caption: The average CV per metabolic pathway for the Development and Abiotic microarray studies are plotted with the significance of each spot within the two studies represented by both color and shape: Pink squares = pathways with a significant deviation from the whole genome in both studies; red diamonds = deviation from the whole genome in Abiotic only; dark blue diamonds = deviation from the whole genome in Developmental only; light blue circles = no observed deviation from the whole genome average. The inset expands the lower left part of the graph. Significantly differing pathways are annotated to indicate biosynthesis (‘bio’) or degradation (‘deg’). GLS stands for glucosinolate. FAE stands for fatty acid elongation. CN stands for cyanate.
